Caption: The metabolite changes detected with 1H NMR midgut analysis, and the pathway referenced to the KEGG database showed the interrelationships of the identified metabolic pathways in the experimental Eri silkworms. Metabolites with increased and decreased levels in the midgut, compared with those in the control group, are respectively indicated in red and green.
Paper: Metabolic changes in the midgut of Eri silkworm after Oral administration of 1-deoxynojirimycin: A 1H-NMR-based metabonomic study. Ming-Jie Deng, et al. PLoS One. 2017;12(3):e0173213. PMC5332107, F5
Pathway figure: Metabolic changes in the midgut of Eri silkworm after Oral administration of 1-deoxynojirimycin: A 1H-NMR-based metabonomic study
